Pectin degradation in Bacillus licheniformis (strain ATCC 14580 / DSM 13 / JCM 2505 / CCUG 7422 / NBRC 12200 / NCIMB 9375 / NCTC 10341 / NRRL NRS-1264 / Gibson 46)

Class: Glycan metabolism

Sub-pathway: 2-dehydro-3-deoxy-D-gluconate from pectin
Step 2 of 5: Pectate lyase C, gene pelC (BLi03741), UniProt Q65EF5, EC 4.2.2.2, 4.2.2.10
  Eliminative cleavage of (1->4)-alpha-D-galacturonan to give oligosaccharides with 4-deoxy-alpha-D-galact-4-enuronosyl groups at their non-reducing ends.
  Eliminative cleavage of (1->4)-alpha-D-galacturonan methyl ester to give oligosaccharides with 4-deoxy-6-O-methyl-alpha-D-galact-4-enuronosyl groups at their non-reducing ends.
  Cofactors: Ca(2+)
  Location: Secreted
Step 4 of 5: 4-deoxy-L-threo-5-hexosulose-uronate ketol-isomerase, gene kduI (BLi03829), UniProt Q65E69, EC 5.3.1.17
  5-dehydro-4-deoxy-D-glucuronate = 3-deoxy-D-glycero-2,5-hexodiulosonate [RHEA:23896]
  Cofactors: Zn(2+)
  Function: Catalyzes the isomerization of 5-dehydro-4-deoxy-D-glucuronate to 3-deoxy-D-glycero-2,5-hexodiulosonate.
  Evidence for the pathway: by sequence model
